Compound: 2,6-Dioxo-6-phenylhexanoate
KEGG compound C03750

Properties
  Formula: C12H12O4
  Exact mass: 220.0736
  Mol weight: 220.22

Reactions
  2,6-Dioxo-6-phenylhexanoate + NADP+ <=> 2-Hydroxy-6-oxo-6-phenylhexa-2,4-dienoate + NADPH + H+ (R03463, EC 1.3.1.40)

Cross-references
  PubChem: 6510
  ChEBI: 15707
  NIKKAJI: J2.747.793C
